Receptor-type tyrosine-protein phosphatase kappa (gene PTPRK, UniProt Q15262, HMDBP08946, locus 6q22.2-q22.3); also called Protein-tyrosine phosphatase kappa, R-PTP-kappa, SubName: Protein tyrosine phosphatase, receptor type, K

Organism: Homo sapiens
Type: enzyme
EC: 3.1.3.48
Location: Cell membrane; Cytoplasmic; Single-pass type I membrane protein; Cell junction; adherens junction
General function: Involved in phosphatase activity
Specific function: Regulation of processes involving cell contact and adhesion such as growth control, tumor invasion, and metastasis. Negative regulator of EGFR signaling pathway. Forms complexes with beta-catenin and gamma-catenin/plakoglobin. Beta-catenin may be a substrate for the catalytic activity of PTPRK/PTP-kappa.
Domains: I-set (PF07679), fn3 (PF00041), MAM (PF00629), Y_phosphatase (PF00102)

Reactions:
Protein tyrosine phosphate + Water = protein tyrosine + Phosphate (experimental data)

Associated metabolites:
Phosphate; Water

Gene Ontology:
Biological process: focal adhesion assembly; negative regulation of transcription, DNA-dependent; transforming growth factor beta receptor signaling pathway; cell migration; negative regulation of cell cycle; cellular response to UV; negative regulation of keratinocyte proliferation; protein localization to cell surface; cellular response to reactive oxygen species; negative regulation of cell migration
Cellular component: leading edge membrane; photoreceptor outer segment; adherens junction; cell-cell junction; axon; integral to plasma membrane; cell surface; dendrite; neuronal cell body
Component: membrane; cell part
Function: protein tyrosine phosphatase activity; catalytic activity; phosphoprotein phosphatase activity; phosphatase activity; phosphoric ester hydrolase activity; hydrolase activity; hydrolase activity, acting on ester bonds
Molecular function: transmembrane receptor protein tyrosine phosphatase activity
Process: phosphorus metabolic process; phosphate metabolic process; dephosphorylation; cellular metabolic process; protein amino acid dephosphorylation; metabolic process

References:
PMID 14574404, PMID 19159218, PMID 19349973, PMID 15489334, PMID 19534553, PMID 19196183, PMID 19167335, PMID 8663237, PMID 9047348